Postlanosterol cholesterol biosynthesis pathway
Prescription Medications Alter Neuronal and Glial Cholesterol Synthesis. Keri A. Tallman, et al. ACS Chem Neurosci. ;12(4):735-745. PMC7977035, Figure 1

Postlanosterol cholesterol biosynthesis pathway. Only chemical structures of sterols analyzed by LC–MS/MS in this study are shown. The enzymes are shown in red. The ∗ identifies conversion of the 8-DHD double bond to form 8-DHC, promoted by the DHCR24 enzyme.

Possible Homo sapiens genes, matched automatically to the figure's text: SC5D, EBP, DES, DHCR24, DHCR7
